Pathway figure: Sugar for the brain: the role of glucose in physiological and pathological brain function
Paper: Sugar for the brain: the role of glucose in physiological and pathological brain function. Philipp Mergenthaler, et al. Trends Neurosci. ;36(10):587-597. PMC3900881, Figure 3
Candidate Homo sapiens genes, from OCR of the figure and alias matching: PEA15, TIGAR, GAPDH

Caption: (a) Glucose metabolism and cell death regulation intersect at several levels. Glucose metabolizing enzymes, including hexokinase II (HKII), glucokinase (GK), the fructose-2,6-bisphosphatase TIGAR (Tp53-induced Glycolysis and Apoptosis Regulator), glyceraldehyde-3-phosphate dehydrogenase (GAPDH), and others, are involved in the regulation of cell death through different mechanisms. Phosphoprotein-enriched in astrocytes (PEA15) might function as a molecular linker between HKII and TIGAR under certain conditions. Flux through the pentose phosphate pathway (PPP) generates NADPH, which is important for neuronal redox environment and inhibits cell death. (b) and (c) The expression of HKII in neurons is upregulated under hypoxic conditions. Together with PEA15 it functions as a molecular switch to regulate neuronal viability depending on the metabolic state []. HKII and PEA15 interact and bind to mitochondria through the outer-mitochondrial membrane voltage-dependent anion channel (VDAC). During hypoxia, HKII protects cells from cell death, whereas during glucose deprivation, where HKII detaches from mitochondria and the interaction with PEA15 is destabilized, HKII promotes cell death []. HKII also interacts with TIGAR under hypoxic conditions []. Similar to PEA15, which increases the capacity of HKII to protect neurons, TIGAR increases the glycolytic activity of HKII. However, the exact mechanistic link is presently unknown. Glc, glucose; GLUT, glucose transporter; Glc-6-P, glucose-6-phosphate; Fru-6-P, fructose-6-phosphate; Gal-3-P, glyceraldehyde-3-phosphate; Lac, lactate; NADPH, reduced nicotinamide adenine dinucleotide phosphate; Pyr, pyruvate; TCA, tricarboxylic acid cycle; OMM, outer mitochondrial membrane; IMM, inner mitochondrial membrane. HKII was rendered in Pymol using structure 2nzt (RCSB Protein Data Bank).
